# Procollagen trans-3-hydroxy-L-proline
KEGG compound C04397
Also called: [Procollagen]-trans-3-hydroxy-L-proline

[Properties]
Formula: C6H8N2O3R2

[Reactions]
Procollagen L-proline + 2-Oxoglutarate + Oxygen <=> Procollagen trans-3-hydroxy-L-proline + Succinate + CO2 (R03218, EC 1.14.11.7)

[Comment]
Generic compound in reaction hierarchy

[Cross-references]
PubChem: 7036
